NGEF (neuronal guanine nucleotide exchange factor)
Signalling relations curated in SPIKE. Organism: Homo sapiens.

Interacts with: RAC1 [PMID 18256687]; EPHA4 (IP) [PMID 16189514]; CDC42 [PMID 18256687]; ATP5F1C (IP) [PMID 16169070]; RHOA [PMID 18256687]